Anapc11 (MGI:MGI:1913406)
Organism: Mus musculus
Type: Gene Ontology causal activity model

Annotated activities:
- Anapc11 has cullin family protein binding [GO_REF:0000008]
- Anapc11 has ubiquitin protein ligase activity [GO_REF:0000008]
- Anapc11 has ubiquitin-ubiquitin ligase activity [GO_REF:0000008]